A KEGG ortholog group

Name of this ortholog: regulatory protein SIR4
KEGG ortholog K11123
Symbol: SIR4

Genes in model organisms:
  Saccharomyces cerevisiae (budding yeast): SIR4
